Enzyme: Transferred to 3.4.23.3
EC 3.4.4.22
Class: Hydrolases > Acting on peptide bonds (peptidases) > Peptidyl peptide hydrolases (deleted sub-subclass)

Comment:
Transferred entry: now EC 3.4.23.3, gastricsin

History:
EC 3.4.4.22 created 1965, deleted 1972
